Pathway: spermidine biosynthesis
Organism: Synechocystis sp. (strain ATCC 27184 / PCC 6803 / Kazusa)

Class: Amine and polyamine biosynthesis

Member: Carboxyaminopropylagmatine decarboxylase, gene sll0873, UniProt P73562, EC 4.1.1.127
  N(1)-[(S)-3-amino-3-carboxypropyl]agmatine + H(+) => N(1)-(3-aminopropyl)agmatine + CO2 [RHEA:78807] PMID:37878710
  Cofactors: pyridoxal 5'-phosphate
  Function: Decarboxylase involved in the biosynthesis of spermidine via the carboxyaminopropylagmatine (CAPA) pathway (PubMed:37878710). Catalyzes the decarboxylation of CAPA to form aminopropylagmatine (APA) (PubMed:37878710). Can also decarboxylate carboxyspermidine and carboxynorspermidine, but not ornithine, arginine, lysine and meso-diaminopimelate (PubMed:37878710).
  Evidence for the pathway: experimental (PMID:37878710)
Member: Carboxyaminopropylagmatine dehydrogenase, gene slr0049, UniProt Q55131, EC 1.5.1.55
  L-aspartate 4-semialdehyde + agmatine + NADPH + H(+) => N(1)-[(S)-3-amino-3-carboxypropyl]agmatine + NADP(+) + H2O [RHEA:78811] PMID:37878710
  Evidence for the pathway: experimental (PMID:37878710)
Member: N(1)-aminopropylagmatine ureohydrolase, gene speB1 (sll0228), UniProt P72703, EC 3.5.3.24
  N(1)-(3-aminopropyl)agmatine + H2O => urea + spermidine [RHEA:35827] PMID:37878710
  Cofactors: Mn(2+)
  Function: Ureohydrolase involved in the biosynthesis of spermidine via the carboxyaminopropylagmatine (CAPA) pathway (PubMed:37878710). Catalyzes the conversion of aminopropylagmatine (APA) to spermidine and urea (PubMed:37878710). Is highly specific to APA and incapable of releasing measurable urea from CAPA, agmatine, arginine, guanidine, guanidinobutyrate and guanidinopropionate (PubMed:37878710).
  Evidence for the pathway: experimental (PMID:37878710)
